an alpha-D-galactosaminyl-(1->3)-[alpha-L-fucosyl-(1->2)]-beta-D-galactosyl derivative (cpd38584) in ModelSEED biochemistry

formula C18H33NO14R, charge 1; SMILES *O[C@@H]1O[C@H](CO)[C@H](O)[C@H](O[C@H]2O[C@H](CO)[C@H](O)[C@H](O)[C@H]2[NH3+])[C@H]1O[C@@H]1O[C@@H](C)[C@@H](O)[C@@H](O)[C@@H]1O

ChEBI 144802

Formed in:
- H2O + N-Acetyl-alpha-D-galactosaminyl-(1,3)-[alpha-L-fucosyl-(1,2)]-D- galactoside <=> Acetate + an alpha-D-galactosaminyl-(1->3)-[alpha-L-fucosyl-(1->2)]-beta-D-galactosyl derivative (rxn48936)
Consumed in:
- H2O + an alpha-D-galactosaminyl-(1->3)-[alpha-L-fucosyl-(1->2)]-beta-D-galactosyl derivative <=> D-Chondrosamine + alpha-L-Fucosyl-(1->2)-D-galactosyl-R (rxn55082)